Reaction: Phenylethyl alcohol [side 1] + H(+) [side 1] + ADP [side 1] + phosphate [side 1] = Phenylethyl alcohol [side 2] + ATP [side 1] + H2O [side 1]
Mass and charge balanced. Transport between compartments.
Compounds:
- Phenylethyl alcohol (MNXM1093929; biggM:pea)
- H(+) (MNXM1; mnx:PROTON), H, charge 1, SMILES [H+]
- ADP (MNXM40333; chebi:456216), C10H12N5O10P2, charge -3, SMILES NC1=NC=NC2=C1N=CN2[C@@H]1O[C@H](COP(=O)([O-])OP(=O)([O-])[O-])[C@@H](O)[C@H]1O
- phosphate (MNXM9; chebi:43474), HO4P, charge -2, SMILES [H]OP(=O)([O-])[O-]
- ATP (MNXM3; chebi:30616), C10H12N5O13P3, charge -4, SMILES NC1=NC=NC2=C1N=CN2[C@@H]1O[C@H](COP(=O)([O-])OP(=O)([O-])OP(=O)([O-])[O-])[C@@H](O)[C@H]1O
- H2O (WATER; mnx:WATER), H2O, charge 0, SMILES [H]O[H]

The same reaction in each source database:
- BiGG: ADP C10H12N5O10P2 [cytosol] + H+ [cytosol] + Phosphate [cytosol] + Phenylethyl alcohol [cytosol] = ATP C10H12N5O13P3 [cytosol] + H2O H2O [cytosol] + Phenylethyl alcohol [periplasm]

Names: Phenylethylethanol abc transporter

Source identifiers: BiGG PEAL2tabc
MetaNetX MNXR160491
